digitoxigenin 3-O-beta-D-quinovoside (cpd22709) in ModelSEED biochemistry

formula C29H44O8, charge 0, mass 520.0; SMILES C[C@H]1O[C@@H](O[C@H]2CC[C@@]3(C)[C@H](CC[C@@H]4[C@@H]3CC[C@]3(C)[C@@H](C5=CC(=O)OC5)CC[C@]43O)C2)[C@H](O)[C@@H](O)[C@@H]1O; InChIKey WQMLFJWIKARBFW-QYLLKCSRSA-N

Synonyms: (digitoxigenin-3beta-yl)-beta-D-quinovoside

MetaCyc CPD-10540

Formed in:
- Cerberigenin + UDP-fucose <=> UDP + H+ + digitoxigenin 3-O-beta-D-quinovoside (rxn25865)
- Cerberigenin + UDP-quinovose <=> UDP + H+ + digitoxigenin 3-O-beta-D-quinovoside (rxn59692)
Consumed in:
- UDP-glucose + digitoxigenin 3-O-beta-D-quinovoside <=> UDP + H+ + glucodigitoxigenin 3-O-beta-D-quinovoside (rxn60188)